Organism: Paraburkholderia xenovorans (strain LB400)

Member: Anhydro-N-acetylmuramic acid kinase, gene anmK (Bxeno_A3786), UniProt Q13UB5, EC 2.7.1.170
  1,6-anhydro-N-acetyl-beta-muramate + ATP + H2O = N-acetyl-D-muramate 6-phosphate + ADP + H(+) [RHEA:24952]
  Function: Catalyzes the specific phosphorylation of 1,6-anhydro-N-acetylmuramic acid (anhMurNAc) with the simultaneous cleavage of the 1,6-anhydro ring, generating MurNAc-6-P. Is required for the utilization of anhMurNAc either imported from the medium or derived from its own cell wall murein, and thus plays a role in cell wall recycling.
  Evidence for the pathway: by sequence model

Pathway: peptidoglycan recycling (cell wall biogenesis) in Paraburkholderia xenovorans (strain LB400).
